Organism: Chlorobium phaeobacteroides (strain DSM 266 / SMG 266 / 2430)

Sub-pathway: CoA from (R)-pantothenate
Step 4 of 5: Phosphopantetheine adenylyltransferase, gene coaD (Cpha266_1015), UniProt A1BF85, EC 2.7.7.3
  (R)-4'-phosphopantetheine + ATP + H(+) = 3'-dephospho-CoA + diphosphate [RHEA:19801]
  Cofactors: Mg(2+)
  Location: Cytoplasm
  Function: Reversibly transfers an adenylyl group from ATP to 4'-phosphopantetheine, yielding dephospho-CoA (dPCoA) and pyrophosphate.
  Evidence for the pathway: by sequence model

Pathway: coenzyme A biosynthesis (cofactor biosynthesis) in Chlorobium phaeobacteroides (strain DSM 266 / SMG 266 / 2430).
